Organism: Homo sapiens

Steps:

(1) FIX(29-461) variant is not activated (factor XIa catalyst)
Failed reaction: it does not take place, and no products form. Normal inputs: F9 variant
Compartment: extracellular region
Defective catalyst: factor XIa:GPIb:GPIX:GPV complex [plasma membrane], lacking its normal serine-type endopeptidase activity (EC 3.4.21.-)
Activators (+): Ca2+
In healthy individuals, conversion of factor IX (FIX) to the activated FIX is a calcium-dependent process catalyzed by factor VIIa (FVIIa) in the presence of tissue factor and phosphatidyl serine-rich phospholipid (Vadivel K & Bajaj SP 2012) or by factor XIa (FXIa) in a phospholipid-independent reaction (Wolberg AS et al. 1997; Smith SB et al. 2008; Geng Y et al. 2012). Regardless of the activating protease, FIX is cleaved first after Arg191 (R191-A192, the α-cleavage) forming the intermediate FIX product, then after the residue 226 (R226-V227, the β-cleavage) to form the activated FIXa (FIXaβ) (Smith SB et al. 2008; Geng Y et al. 2012; Mohammed BM et al. 2018). Deficiency or dysfunction of FIX leads to hemophilia B (HB), an X-linked, recessive, bleeding disorder. On a molecular level, HB is due to a heterogeneous spectrum of mutations spread throughout the F9 gene (Rallapalli PM et al. 2013).
The Reactome event describes the defective proteolytic activation of FIX by factor XIa due to the presence of HB-associated point mutations R191C, R191H, R226Q and R226W in the cleavage sites of FIX (Liddell MB et al. 1989; Monroe DM et al. 1989; Suehiro K et al. 1989; Diuguid DL et al. 1989; Bertina RM et al.1990). In addition, naturally occurring point mutations in the FIX propeptide sequence such as R43Q, R43L or R46S are also annotated here. These FIX variants are secreted into the circulation with a mutant 18-amino acid propeptide still attached (Bentley AK et al. 1986; Galeffi P & Brownlee GG 1987). The unprocessed FIX variants were found to affect the function of the protein by destabilizing the calcium-induced conformation of FIX (Wojcik EG et al. 1997) and showed delayed activation by FXIa (Liddell MB et al. 1989; Ware J et al. 1989; de la Salle C et al. 1993; Wojcik EG et al. 1997; Bristol JA et al. 1993).
Where:
  F9 variant = any of F9(29-461) R43L, F9(29-461) R43Q, F9(29-461) R43W, F9(29-461) R46S, 12xCbxE-3D-F9(47-461) R226Q, 12xCbxE-3D-F9(47-461) R226W, 12xCbxE-3D-F9(47-461) R191C, 12xCbxE-3D-F9(47-461) R191H, 12xCbxE-3D-F9(47-461) R226G
  12xCbxE-3D-F9(47-461) R226Q: with L-gamma-carboxyglutamic acid at 86, L-gamma-carboxyglutamic acid at 82, L-gamma-carboxyglutamic acid at 79, L-gamma-carboxyglutamic acid at 76, L-gamma-carboxyglutamic acid at 73, L-gamma-carboxyglutamic acid at 72, L-gamma-carboxyglutamic acid at 67, L-gamma-carboxyglutamic acid at 66, L-gamma-carboxyglutamic acid at 63, L-gamma-carboxyglutamic acid at 61, L-gamma-carboxyglutamic acid at 54, L-gamma-carboxyglutamic acid at 53, (2S,3R)-3-hydroxyaspartic acid at 110
  12xCbxE-3D-F9(47-461) R226W: with L-gamma-carboxyglutamic acid at 86, L-gamma-carboxyglutamic acid at 82, L-gamma-carboxyglutamic acid at 79, L-gamma-carboxyglutamic acid at 76, L-gamma-carboxyglutamic acid at 73, L-gamma-carboxyglutamic acid at 72, L-gamma-carboxyglutamic acid at 67, L-gamma-carboxyglutamic acid at 66, L-gamma-carboxyglutamic acid at 63, L-gamma-carboxyglutamic acid at 61, L-gamma-carboxyglutamic acid at 54, L-gamma-carboxyglutamic acid at 53, (2S,3R)-3-hydroxyaspartic acid at 110
  12xCbxE-3D-F9(47-461) R191C: with L-gamma-carboxyglutamic acid at 86, L-gamma-carboxyglutamic acid at 82, L-gamma-carboxyglutamic acid at 79, L-gamma-carboxyglutamic acid at 76, L-gamma-carboxyglutamic acid at 73, L-gamma-carboxyglutamic acid at 72, L-gamma-carboxyglutamic acid at 67, L-gamma-carboxyglutamic acid at 66, L-gamma-carboxyglutamic acid at 63, L-gamma-carboxyglutamic acid at 61, L-gamma-carboxyglutamic acid at 54, L-gamma-carboxyglutamic acid at 53, (2S,3R)-3-hydroxyaspartic acid at 110
  12xCbxE-3D-F9(47-461) R191H: with L-gamma-carboxyglutamic acid at 86, L-gamma-carboxyglutamic acid at 82, L-gamma-carboxyglutamic acid at 79, L-gamma-carboxyglutamic acid at 76, L-gamma-carboxyglutamic acid at 73, L-gamma-carboxyglutamic acid at 72, L-gamma-carboxyglutamic acid at 67, L-gamma-carboxyglutamic acid at 66, L-gamma-carboxyglutamic acid at 63, L-gamma-carboxyglutamic acid at 61, L-gamma-carboxyglutamic acid at 54, L-gamma-carboxyglutamic acid at 53, (2S,3R)-3-hydroxyaspartic acid at 110
  12xCbxE-3D-F9(47-461) R226G: with L-gamma-carboxyglutamic acid at 86, L-gamma-carboxyglutamic acid at 82, L-gamma-carboxyglutamic acid at 79, L-gamma-carboxyglutamic acid at 76, L-gamma-carboxyglutamic acid at 73, L-gamma-carboxyglutamic acid at 72, L-gamma-carboxyglutamic acid at 67, L-gamma-carboxyglutamic acid at 66, L-gamma-carboxyglutamic acid at 63, L-gamma-carboxyglutamic acid at 61, L-gamma-carboxyglutamic acid at 54, L-gamma-carboxyglutamic acid at 53, (2S,3R)-3-hydroxyaspartic acid at 110
  factor XIa:GPIb:GPIX:GPV complex = complex of GPIb-IX-V, factor XIa
  GPIb-IX-V = complex of 2 GPIb, GP5, 2 GP9
  GPIb = complex of 2 GP1BB, GP1BA
  factor XIa = complex of 2 F11, 2 F11(388-625)
Evidence (PubMed): 2592373, 18192270, 2713493, 2752109, 2738071, 2788012, 8295821, 2162822, 3009023, 22961984, 29223926, 9100000, 23617593, 2775660, 22652793, 3684602, 8463288, 9169594

Participating genes (6): F11, F9, GP1BA, GP1BB, GP5, GP9

These steps make up the pathway: Defective F9 activation
Reactome R-HSA-9673221

Parent pathway: Defective factor IX causes hemophilia B

Deficiency or dysfunction of FIX leads to hemophilia B (HB), an X-linked, recessive, bleeding disorder. On a molecular basis, HB is due to a heterogeneous spectrum of mutations spread throughout the F9 gene (Rallapalli PM et al. 2013).
The Reactome event describes the defective proteolytic activation of FIX by factor XIa due to the presence of HB-associated point mutations R191C, R191H, R226Q and R226W in the cleavage sites of FIX (Liddell MB et al. 1989; Monroe DM et al. 1989; Suehiro K et al. 1989; Diuguid DL et al. 1989; Bertina RM et al.1990). In addition, naturally occurring point mutations in the FIX propeptide sequence such as N43Q, N43L or N46S are also annotated here. These FIX variants are secreted into the circulation with a mutant 18-amino acid propeptide still attached (Bentley AK et al. 1986; Galeffi P & Brownlee GG 1987). The unprocessed FIX variants were found to affect the function of the protein by destabilizing the calcium-induced conformation of FIX (Wojcik EG et al. 1997) and showed delayed activation by FXIa (Liddell MB et al. 1989; Ware J et al. 1989; de la Salle C et al. 1993; Wojcik EG et al. 1997; Bristol JA et al. 1993).
Evidence (PubMed): 2592373, 2713493, 2752109, 2738071, 2788012, 8295821, 3009023, 2162822, 23617593, 2775660, 3684602, 9169594, 8463288